Organism: Paracidovorax citrulli (strain AAC00-1) (Acidovorax citrulli)

Sub-pathway: AMP from IMP
Step 1 of 2: Adenylosuccinate synthetase, gene purA (Aave_1434), UniProt A1TM37, EC 6.3.4.4
  IMP + L-aspartate + GTP = N(6)-(1,2-dicarboxyethyl)-AMP + GDP + phosphate + 2 H(+) [RHEA:15753]
  Cofactors: Mg(2+)
  Location: Cytoplasm
  Function: Plays an important role in the de novo pathway of purine nucleotide biosynthesis. Catalyzes the first committed step in the biosynthesis of AMP from IMP.
  Evidence for the pathway: by sequence model

Pathway: AMP biosynthesis via de novo pathway (purine metabolism) in Paracidovorax citrulli (strain AAC00-1) (Acidovorax citrulli).
